Protein: INVS (inversin)
Species: Homo sapiens
Database: PhosphoSitePlus regulatory sites
UniProt: Q9Y283

Modified sites with a known effect (4):
- T795 phosphorylation: CAPQKRRtQELRGGR | function: molecular association, regulation | protein binding: SMO (induced) | PMID 30598432
- T864 phosphorylation: SGARRLEtSTLSEDF | process: cytoskeletal reorganization | note: Akt2 plays a more prominent role in ciliary development than Akt1, tubular differentiation | PMID 27220846
- S865 phosphorylation: GARRLETsTLSEDFQ | process: cytoskeletal reorganization | note: Akt2 plays a more prominent role in ciliary development than Akt1, tubular differentiation | PMID 27220846
- T866 phosphorylation: ARRLETStLSEDFQV | process: cytoskeletal reorganization | note: Akt2 plays a more prominent role in ciliary development than Akt1, tubular differentiation | PMID 27220846
